IMP biosynthesis via de novo pathway in Mannheimia haemolytica (Pasteurella haemolytica)

Class: Purine metabolism

Sub-pathway: N(2)-formyl-N(1)-(5-phospho-D-ribosyl)glycinamide from N(1)-(5-phospho-D-ribosyl)glycinamide (formate route)
Step 1 of 1: Formate-dependent phosphoribosylglycinamide formyltransferase, gene purT, UniProt P46927, EC 6.3.1.21
  N(1)-(5-phospho-beta-D-ribosyl)glycinamide + formate + ATP => N(2)-formyl-N(1)-(5-phospho-beta-D-ribosyl)glycinamide + ADP + phosphate + H(+) [RHEA:24829]
  Location: Cell inner membrane; Peripheral membrane protein
  Function: Involved in the de novo purine biosynthesis. Catalyzes the transfer of formate to 5-phospho-ribosyl-glycinamide (GAR), producing 5-phospho-ribosyl-N-formylglycinamide (FGAR). Formate is provided by PurU via hydrolysis of 10-formyl-tetrahydrofolate.
  Evidence for the pathway: by sequence model
